Pathway figure: TGFB signaling pathway
Paper: Identification of disease-associated pathways in pancreatic cancer by integrating genome-wide association study and gene expression data. JIN LONG, et al. Oncol Lett. 2016 Jul;12(1):537-543. PMC4906788, Figure 2
Possible Homo sapiens genes, matched automatically to the figure's text: BAMBI, SMAD4, IFNG, TNF, CUL1, THBS1, SKP1, LTBP1, E2F4, RHOA, FST, NODAL

Caption: TGF-β signaling pathway. Pink boxes indicate genes differentially expressed in genome-wide association study data; yellow boxes indicate genes differentially expressed in gene expression data; green boxes indicate normal genes in TGF-β signaling pathways. TGF-β, transforming growth factor-β.
